Tilting the Balance: Therapeutic Prospects of CD83 as a Checkpoint Molecule Controlling Resolution of Inflammation
Tilting the Balance: Therapeutic Prospects of CD83 as a Checkpoint Molecule Controlling Resolution of Inflammation. Katrin Peckert-Maier, et al. Int J Mol Sci. 2022 Jan;23(2):732. PMC8775349, F1

Schematic model depicting the signaling pathways of mCD83 (left side, (A–C)) as well as sCD83 (right side, (D–F)), which contribute to resolution of inflammation. (A) The transmembrane domain of mCD83 stabilizes MHCII (and CD86) by antagonizing MARCH dependent ubiquitination in TECs and immune cells. (B) Deletion of mCD83 in DCs results in an over-activated DC phenotype. DCs show enhanced expression of costimulatory OX40L as well as CD25 and an increased secretion of the pro-inflammatory cytokine IL-12 as well as IL-2 upon stimulation with TLR-ligands. This correlates with increased IRAK-1 levels and concordantly, CD83-deficient DCs stimulate T cells more potently (up-facing red arrows) (C) CD83 deletion in Tregs results in a pro-inflammatory phenotype, characterized by decreased expression levels of Gata3, Foxp3, Smad2/3 as well as KLRG1 and CD103 (down-facing red arrows). In addition, CD83-deficient Tregs show increased expression levels of TLR-2 and TLR-4, IRAK-1 as well as secretion of pro-inflammatory cytokines e.g., TNF-α and IL-1β. (D) Binding of sCD83 to the MD-2/TLR-4 complex leads to IRAK-1 degradation which results in anti-inflammatory responses. In T cells, this leads to induction of Klf10. (E) sCD83 induces the TGF-β/IDO axis, whereby IDO leads to enhanced conversion of tryptophan into kynurenine. Mechanistically, tryptophan deprivation leads to inhibition of T effector cell proliferation and kynurenines induce expansion of Tregs via the AhR pathway. Upregulation of TGF-β by sCD83 induces the IDO1-signaling activity, which in turn leads to prolonged induction of Tregs. (F) Via Rab1a, sCD83 interferes with rearrangement of actin-filaments, modulating the density of co-stimulatory molecules at the immunological synapse. Figure was created using images from https://smart.servier.com/ (accessed on 29 November 2021) with adaptations.

Possible Homo sapiens genes, matched automatically to the figure's text: CD83, KLRG1, IRAK1, CD86, IL1B, GATA3, FOXP3, SMAD2, SMAD3, CD14
Possible Mus musculus genes, matched automatically to the figure's text: Cd83, Klrg1, Cd86, Gata3, Foxp3, Smad2, Smad3, Cd14, Tlr4
